SERPINC1: innate immunity interactions
Curated in InnateDB. Organism: Homo sapiens.

- Complex of 103 interactors (physical association). anti bait coimmunoprecipitation, peripheral blood, PMID 22278372
- Complex of 3 interactors (physical association). coimmunoprecipitation, PMID 10666226
- GZMA interacts with SERPINC1 (physical association). coimmunoprecipitation, PMID 10666226; solid phase assay, PMID 10666226
- PLCG1 interacts with SERPINC1 (physical association). peptide array, PMID 17474147